D-ribose degradation in Escherichia coli (strain 55989 / EAEC)

Class: Carbohydrate metabolism

Sub-pathway: D-ribose 5-phosphate from beta-D-ribopyranose
Step 1 of 2: D-ribose pyranase, gene rbsD (EC55989_4223), UniProt B7L894, EC 5.4.99.62
  beta-D-ribopyranose = beta-D-ribofuranose [RHEA:25432]
  Location: Cytoplasm
  Function: Catalyzes the interconversion of beta-pyran and beta-furan forms of D-ribose.
  Evidence for the pathway: by sequence model
